Aztreonam
KEGG drug group DG00589

Class
- Antibacterial
- DG01710  beta-Lactam antibiotic
- DG01454  Monobactam
- DG01804  Oxyimino beta-lactam

Members
- D00240  Aztreonam (JP18/USP/INN)  <JP/US>
- D06558  Aztreonam lysine (USAN)

Comment
- ATC code: J01DF01
